Organism: Homo sapiens
Source: UniProt tissue, tissue

Members (3):
- KCNK16, KCNK17, KCNK5

Category: Ductal) cells